MNXR158605: HMR 3021

Reaction: All-cis-12,15,18,21-tetracosatetraenoyl-CoA (MNXM729460) [side 1] = All-cis-12,15,18,21-tetracosatetraenoyl-CoA (MNXM729460) [side 2]
Mass and charge balanced. Transport between compartments.

The same reaction in each source database:
- BiGG HMR_3021 (HMR 3021): All-cis-12,15,18,21-tetracosatetraenoyl-CoA [peroxisome] = All-cis-12,15,18,21-tetracosatetraenoyl-CoA [cytosol]
